A drug

Properties
- Formula: C6466H9996N1724O2010S42
- Exact mass: 145300.1240
- Mol weight: 145389.70
- Type: Peptide Monoclonal antibody
- Sequence: (Heavy chain) EVQLLESGGG LVQPGGSLRL SCAVSGFTFN SFAMSWVRQA PGKGLEWVSA ISGSGGGTYY ADSVKGRFTI SRDNSKNTLY LQMNSLRAED TAVYFCAKDK ILWFGEPVFD YWGQGTLVTV SSASTKGPSV FPLAPSSKST SGGTAALGCL VKDYFPEPVT VSWNSGALTS GVHTFPAVLQ SSGLYSLSSV VTVPSSSLGT QTYICNVNHK PSNTKVDKRV EPKSCDKTHT CPPCPAPELL GGPSVFLFPP KPKDTLMISR TPEVTCVVVD VSHEDPEVKF NWYVDGVEVH NAKTKPREEQ YNSTYRVVSV LTVLHQDWLN GKEYKCKVSN KALPAPIEKT ISKAKGQPRE PQVYTLPPSR EEMTKNQVSL TCLVKGFYPS DIAVEWESNG QPENNYKTTP PVLDSDGSFF LYSKLTVDKS RWQQGNVFSC SVMHEALHNH YTQKSLSLSP GK (Light chain) EIVLTQSPAT LSLSPGERAT LSCRASQSVS SYLAWYQQKP GQAPRLLIYD ASNRATGIPA RFSGSGSGTD FTLTISSLEP EDFAVYYCQQ RSNWPPTFGQ GTKVEIKRTV AAPSVFIFPP SDEQLKSGTA SVVCLLNNFY PREAKVQWKV DNALQSGNSQ ESVTEQDSKD STYSLSSTLT LSKADYEKHK VYACEVTHQG LSSPVTKSFN RGEC (Disulfide bridge: H22-H96, H149-H205, H225-L214, H231-H'231, H234-H'234, H266-H326, H372-H430, H'22-H'96, H'149-H'205, H'225-L'214, H'266-H'326, H'372-H'430, L23-L88, L134-L194, L'23-L'88, L'134, L'194)

Efficacy
- Antineoplastic, Anti-CD38 antibody

Diseases
- Multiple myeloma

Targets
- CD38

Pathways of the targets
- Hematopoietic cell lineage (hsa04640)

The drug described above: Daratumumab (USAN)
KEGG drug D10777
Also called: Daratumumab (genetical recombination) (JAN); Darzalex (TN)

Classification
- Anatomical Therapeutic Chemical (ATC) classification > L ANTINEOPLASTIC AND IMMUNOMODULATING AGENTS > L01 ANTINEOPLASTIC AGENTS > L01F MONOCLONAL ANTIBODIES AND ANTIBODY DRUG CONJUGATES > L01FC CD38 (Clusters of Differentiation 38) inhibitors > L01FC01 Daratumumab
- USP drug classification > Antineoplastics > Monoclonal Antibody/Antibody-Drug Conjugate > Anti-CD38 Antibodies > Daratumumab
- Therapeutic category of drugs in Japan > 4  Agents affecting cellular function > 42  Antineoplastics > 429  Miscellaneous > 4291  Other Antitumors
- Target-based classification of drugs > Enzymes > Hydrolases (EC3) > ADP-ribosyl cyclase > CD38
- New drug approvals in the USA [br08319.html] > New molecular entities and new therapeutic biological products
- New drug approvals in Europe [br08329.html] > European public assessment reports (EPAR) authorised medicine
- New drug approvals in Japan [br08318.html] > Drugs with new active ingredients
- New drug approvals in the USA, Europe and Japan [br08328.html] > Approval dates by FDA, EMA and PMDA

Comment
- Therapeutic category: 4291
- ATC code: L01FC01
- Product: D10777<JP/US>
- Product (mixture): D11967<JP/US>

Cross-references
- CAS: 945721-28-8
- PubChem: 313046635
- » Japanese version   » Back
